Reaction: ATP + N-Acyl-D-mannosamine <-> ADP + N-Acyl-D-mannosamine 6-phosphate (SABIO-RK)